Pathway figure: General representation of the signaling pathways involved in CBD anticancer mediated effects
Paper: Cannabis sativa L. and Nonpsychoactive Cannabinoids: Their Chemistry and Role against Oxidative Stress, Inflammation, and Cancer. Federica Pellati, et al. Biomed Res Int. 2018;2018:1691428. PMC6304621, Figure 3
Possible Homo sapiens genes, matched automatically to the figure's text: GPR55, TRPV1, TRPV2

Caption: General representation of the signaling pathways involved in CBD anticancer mediated effects. Cannabinoid-induced apoptosis relies on the stimulation of endoplasmic reticular (ER) stress and through stimulation of TRPV channel. The signaling route involving the arrest of cell proliferation is mediated by the antagonism mainly on GPR55, which causes an inhibition of the activation of ERK pathway; in addition, the block of ROCK activation might be responsible for the antimigratory effect elicited by cannabidiol. CBD, cannabidiol; CB2, cannabinoid receptor 2; TRPV1/2, receptor potential channel subfamily V members 1 and 2; GPR55, orphan G-protein coupled receptor 55; ROS, reactive oxygen species; ER, endoplasmic reticulum; p8, protein p8 (Nuclear Protein 1, NUPR1); CHOP, CCAAT/-enhancer-binding protein homologous protein; ATF2, activating transcription factor 2; CREB, cAMP response element-binding protein; Akt, protein kinase B; ROCK Rho-associated protein kinase; NFAT, nuclear factor of activated T-cells; NF-kB, nuclear factor kappa-light-chain-enhancer of activated B cells; PKC, protein kinase C; P38, mitogen-activated protein kinases.
